MNXR160764: Phosphatidylinositol 3-kinase (18:2(9Z,12Z)/16:0)

Reaction: Phosphatidylinositol(18:2(9Z,12Z)/16:0) + ATP = 1-Phosphatidyl-1D-myo-inositol 3-phosphate(18:2(9Z,12Z)/16:0) + ADP
Not balanced or not checked.
Compounds:
- Phosphatidylinositol(18:2(9Z,12Z)/16:0) (MNXM1093617; biggM:pail182n6160)
- ATP (MNXM3; chebi:30616), C10H12N5O13P3, charge -4, SMILES NC1=NC=NC2=C1N=CN2[C@@H]1O[C@H](COP(=O)([O-])OP(=O)([O-])OP(=O)([O-])[O-])[C@@H](O)[C@H]1O
- 1-Phosphatidyl-1D-myo-inositol 3-phosphate(18:2(9Z,12Z)/16:0) (MNXM1093637; biggM:pail3p182n6160)
- ADP (MNXM40333; chebi:456216), C10H12N5O10P2, charge -3, SMILES NC1=NC=NC2=C1N=CN2[C@@H]1O[C@H](COP(=O)([O-])OP(=O)([O-])[O-])[C@@H](O)[C@H]1O

The same reaction in each source database:
- BiGG PIP3K_LNA_PALM_c (Phosphatidylinositol 3-kinase (18:2(9Z,12Z)/16:0)): ADP C10H12N5O10P2 + H+ + 1-Phosphatidyl-1D-myo-inositol 3-phosphate(18:2(9Z,12Z)/16:0) = ATP C10H12N5O13P3 + Phosphatidylinositol(18:2(9Z,12Z)/16:0)
